A KEGG ortholog group

## Pathways
- Biofilm formation - Vibrio cholerae (map05111)

Name of this ortholog: cholera toxin transcriptional activator
KEGG ortholog K10921
Symbol: toxR

## Cross-references
- COG: COG3710

## References
- Ottemann KM et al. ToxR proteins with substitutions in residues conserved with OmpR fail to activate transcription from the cholera toxin promoter. J Bacteriol 174:6807-14 (1992) PMID:1400230
